Ortholog: galactokinase
KEGG ortholog K00849
Symbol: galK, GALK1
EC: 2.7.1.6

## Reactions catalysed
ATP + alpha-D-Galactose <=> ADP + alpha-D-Galactose 1-phosphate (R01092)

## Pathways
Galactose metabolism (map00052)
Amino sugar and nucleotide sugar metabolism (map00520)
Metabolic pathways (map01100)
Biosynthesis of nucleotide sugars (map01250)

## Modules
UDP-Gal biosynthesis, Gal => UDP-Gal (M00554)
Galactose degradation, Leloir pathway, galactose => alpha-D-glucose-1P (M00632)

## Diseases
Galactosemia (H00070)
Galactokinase deficiency (H02009)

## Functional classification
KEGG Orthology (KO) > Brite Hierarchies > Protein families: signaling and cellular processes > Exosome
Enzymes > 2. Transferases > 2.7  Transferring phosphorus-containing groups > 2.7.1  Phosphotransferases with an alcohol group as acceptor > 2.7.1.6  galactokinase
Exosome > Exosomal proteins > Exosomal proteins of other body fluids (saliva and urine)

## Genes in model organisms
Homo sapiens (human): GALK1, GALK2
Mus musculus (house mouse): Galk1
Saccharomyces cerevisiae (budding yeast): GAL1, GAL3
Escherichia coli K-12 MG1655: galK
Bacillus subtilis subsp. subtilis 168: galK
Rattus norvegicus (rat): Galk1
Danio rerio (zebrafish): galk1
Schizosaccharomyces pombe (fission yeast): gal1
Mycobacterium tuberculosis H37Rv: galK

## Cross-references
COG: COG0153
GO: 0004335

## References
Debouck C et al. Structure of the galactokinase gene of Escherichia coli, the last (?) gene of the gal operon. Nucleic Acids Res 13:1841-53 (1985) PMID:3158881
